# 3-Methylcrotonyl-CoA
KEGG compound C03069
Also called: 3-Methylbut-2-enoyl-CoA; 3-Methylcrotonoyl-CoA; Dimethylacryloyl-CoA

Properties:
- Formula: C26H42N7O17P3S
- Exact mass: 849.1571
- Mol weight: 849.64

Reactions:
- 3-Methylbutanoyl-CoA + FAD <=> 3-Methylcrotonyl-CoA + FADH2 (R04095, EC 1.3.8.4, 1.3.8.7)
- 3-Methylbutanoyl-CoA + Electron-transferring flavoprotein <=> 3-Methylcrotonyl-CoA + Reduced electron-transferring flavoprotein (R04096, EC 1.3.8.4)
- 3-Hydroxyisovaleryl-CoA <=> 3-Methylcrotonyl-CoA + H2O (R04137, EC 4.2.1.17)
- ATP + 3-Methylcrotonyl-CoA + HCO3- <=> ADP + Orthophosphate + 3-Methylglutaconyl-CoA (R04138, EC 6.4.1.4)
- 5-Methyl-3-oxo-4-hexenoyl-CoA + CoA <=> 3-Methylcrotonyl-CoA + Acetyl-CoA (R08095, EC 2.3.1.16)

Pathways:
- Valine, leucine and isoleucine degradation (map00280)
- Pinene, camphor and geraniol degradation (map00907)
- Metabolic pathways (map01100)
- Microbial metabolism in diverse environments (map01120)

Modules:
- Leucine degradation, leucine => acetoacetate + acetyl-CoA (M00036)

Classification:
- Lipids > FA  Fatty acyls > FA07 Fatty esters > FA0705 Fatty acyl CoAs

Cross-references:
- PubChem: 5969
- ChEBI: 15486
- LIPIDMAPS: LMFA07050232
- J-GLOBAL: J1.710.034C
